chlorophyll metabolism (BRENDA pathway; reactions matched in BKMS-react)

1. chlorophyll + H2O = phytol + chlorophyllide
   enzyme: chlorophyllase (EC 3.1.1.14) [Arabidopsis thaliana CLH1, CLH2]
   note: natural substrates
   ids: KEGG R05618; MetaCyc CHLOROPHYLLASE-RXN,RXN-7738; SABIO-RK 12703,5216; BRENDA BR10645,BS363953
2. S-adenosyl-L-methionine + magnesium protoporphyrin IX = S-adenosyl-L-homocysteine + magnesium protoporphyrin IX 13-methyl ester
   enzyme: magnesium protoporphyrin IX methyltransferase (EC 2.1.1.11) [Arabidopsis thaliana CHLM]
   note: natural substrates
   ids: KEGG R04237; MetaCyc RXN-MG-PROTOPORPHYRIN-METHYLESTER-SYN; SABIO-RK 3947; BRENDA BR43869
3. protochlorophyllide a + NADP+ = 3,8-divinyl protochlorophyllide a + NADPH + H+
   enzyme: 3,8-divinyl protochlorophyllide a 8-vinyl-reductase (NADPH) (EC 1.3.1.75) [Arabidopsis thaliana DVR]
   note: natural substrates
   ids: KEGG R06896; MetaCyc RXN1F-72; BRENDA BR47624
4. chlorophyllide a + phytyl diphosphate = chlorophyll a + diphosphate
   enzyme: chlorophyll synthase (EC 2.5.1.62) [Arabidopsis thaliana CHLG]
   note: natural substrates
   ids: KEGG R06284; MetaCyc RXN1F-66; BRENDA BR47669
5. chlorophyllide a + O2 + NADPH + H+ = 71-hydroxychlorophyllide a + H2O + NADP+
   enzyme:  (EC SPONTANEOUS); chlorophyllide-a oxygenase (EC 1.14.13.122) [Arabidopsis thaliana CAO]
   note: first step of two-step reaction (see R10080, R08203+R08204); |FRAME: CHLOROPHYLL-B "Chlorophyll b"| is required for the assembly of stable light-harvesting complexes (LHCs) in the chloroplast of green algae, cyanobacteria and plants|CITS: [10758481][15086960]|. Contains a mononuclear iron centre |CITS: [15086960]|. The enzyme catalyses two successive hydroxylations at the 7-methyl group of |FRAME: CHLOROPHYLLIDE-A|. The second step yields the aldehyde hydrate, which loses H2O spontaneously to form |FRAME: CPD-7014| |CITS: [10758481]|. |FRAME: CHLOROPHYLL-A "Chlorophyll a"| and protochlorophyllide a are not substrates |CITS: [10758481]|.; natural substrates
   ids: KEGG R08203; MetaCyc RXN-7676; BRENDA BR48662
6. chlorophyllide a + NADP+ = protochlorophyllide + NADPH + H+
   enzyme: protochlorophyllide reductase (EC 1.3.1.33) [Arabidopsis thaliana PORA, PORB, PORC]
   note: natural substrates
   ids: KEGG R03845; SABIO-RK 3597; BRENDA BR36964
7. chlorophyllide a + geranylgeranyl diphosphate = geranylgeranylchlorophyllide a + diphosphate
   enzyme: chlorophyll synthase (EC 2.5.1.62) [Arabidopsis thaliana CHLG]
   note: natural substrates
   ids: BRENDA BS356295
8. ATP + protoporphyrin IX + Mg2+ + H2O = ADP + phosphate + Mg-protoporphyrin IX + 2 H+
   enzyme: magnesium chelatase (EC 6.6.1.1) [Arabidopsis thaliana CHLD, CHLH, CHLI1, CHLI2]
   note: natural substrates
   ids: KEGG R03877; MetaCyc RXN1F-20; SABIO-RK 3625; BRENDA BR47981
9. magnesium-protoporphyrin IX 13-monomethyl ester + NADPH + H+ + O2 = 131-hydroxy-magnesium-protoporphyrin IX 13-monomethyl ester + NADP+ + H2O
   enzyme: no enzyme assigned; magnesium-protoporphyrin IX monomethyl ester (oxidative) cyclase (EC 1.14.13.81) [Arabidopsis thaliana CRD1]
   note: first step of three-step reaction (see R10068, R06265+R06266+R06267); natural substrates
   ids: KEGG R06265; MetaCyc RXN-5282; BRENDA BR51936
10. chlorophyll b + NADPH = 7-hydroxymethyl chlorophyll a + NADP+
   enzyme: chlorophyll(ide) b reductase (EC 1.1.1.294) [Arabidopsis thaliana NOL, NYC1]
   note: natural substrates
   ids: KEGG R09070; MetaCyc RXN-7678; BRENDA BS404659
11. CTP + phytol = CDP + phytyl phosphate
   enzyme: phytol kinase (EC 2.7.1.182) [Arabidopsis thaliana VTE5]
   note: natural substrates
   ids: MetaCyc RXN-7683; BRENDA BR50968
12. 71-hydroxychlorophyllide a + O2 + NADPH + H+ = chlorophyllide b + 2 H2O + NADP+
   enzyme: chlorophyllide-a oxygenase (EC 1.14.13.122) [Arabidopsis thaliana CAO]
   note: second step of two-step reaction (see R10080, R08203+R08204); natural substrates
   ids: KEGG R08204; BRENDA BR50345
13. 131-hydroxy-magnesium-protoporphyrin IX 13-monomethyl ester + NADPH + H+ + O2 = 131-oxo-magnesium-protoporphyrin IX 13-monomethyl ester + NADP+ + 2 H2O
   enzyme: magnesium-protoporphyrin IX monomethyl ester (oxidative) cyclase (EC 1.14.13.81) [Arabidopsis thaliana CRD1]; no enzyme assigned
   note: second step of three-step reaction (see R10068, R06265+R06266+R06267); natural substrates
   ids: KEGG R06266; MetaCyc RXN-5283; BRENDA BR51937
14. 131-oxo-magnesium-protoporphyrin IX 13-monomethyl ester + NADPH + H+ + O2 = 3,8-divinyl protochlorophyllide a + NADP+ + 2 H2O
   enzyme: no enzyme assigned; magnesium-protoporphyrin IX monomethyl ester (oxidative) cyclase (EC 1.14.13.81) [Arabidopsis thaliana CRD1]
   note: last step of three-step reaction (see R10068, R06265+R06266+R06267); natural substrates
   ids: KEGG R06267; MetaCyc RXN-5284; BRENDA BR51938
Gene names in square brackets are Swiss-Prot proteins with that EC number.